Ortholog: 5-oxopent-3-ene-1,2,5-tricarboxylate decarboxylase / 2-hydroxyhepta-2,4-diene-1,7-dioate isomerase
KEGG ortholog K05921
Symbol: hpaG
EC: 4.1.1.68, 5.3.3.-

[Reactions catalysed]
- 2-Oxohept-3-enedioate <=> 2-Hydroxyhepta-2,4-dienedioate (R04134)
- 5-Carboxy-2-oxohept-3-enedioate <=> 2-Hydroxyhepta-2,4-dienedioate + CO2 (R04380)

[Pathways]
- Tyrosine metabolism (map00350)
- Metabolic pathways (map01100)
- Microbial metabolism in diverse environments (map01120)
- Degradation of aromatic compounds (map01220)

[Modules]
- Homoprotocatechuate degradation, homoprotocatechuate => 2-oxohept-3-enedioate (M00533)

[Functional classification]
- Enzymes > 4. Lyases > 4.1  Carbon-carbon lyases > 4.1.1  Carboxy-lyases > 4.1.1.68  5-oxopent-3-ene-1,2,5-tricarboxylate decarboxylase

[Genes in model organisms]
- Pseudomonas aeruginosa PAO1: PA4121, PA4122

[Cross-references]
- COG: COG0179
- GO: 0018800

[References]
- Arcos M et al. The 3,4-dihydroxyphenylacetic acid catabolon, a catabolic unit for degradation of biogenic amines tyramine and dopamine in Pseudomonas putida U. Environ Microbiol 12:1684-704 (2010) doi:10.1111/j.1462-2920.2010.02233.x
